Reaction: NADH (MNXM10) + galactitol (MNXM1233) = D-galactose (MNXM1108176) + NAD(+) (MNXM8)
Not balanced or not checked.
Compounds:
- NADH (MNXM10; chebi:57945), C21H27N7O14P2, charge -2, SMILES NC(=O)C1=CN([C@@H]2O[C@H](COP(=O)([O-])OP(=O)([O-])OC[C@H]3O[C@@H](N4C=NC5=C4N=CN=C5N)[C@H](O)[C@@H]3O)[C@@H](O)[C@H]2O)C=CC1
- galactitol (MNXM1233; chebi:16813), C6H14O6, charge 0, SMILES OC[C@@H](O)[C@H](O)[C@H](O)[C@@H](O)CO
- D-galactose (MNXM1108176; chebi:4139), C6H12O6, charge 0, SMILES OC[C@H]1OC(O)[C@H](O)[C@@H](O)[C@H]1O
- NAD(+) (MNXM8; chebi:57540), C21H26N7O14P2, charge -1, SMILES NC(=O)C1=CC=C[N+]([C@@H]2O[C@H](COP(=O)([O-])OP(=O)([O-])OC[C@H]3O[C@@H](N4C=NC5=C4N=CN=C5N)[C@H](O)[C@@H]3O)[C@@H](O)[C@H]2O)=C1

The same reaction in each source database:
- ModelSEED: NAD + 3 H+ + Galactose = NADH + Dulcose

Names: D-Galactose:NAD+ 1-oxidoreductase; aldose reductase
EC numbers: 1.1.1.21 (aldose reductase)
Source identifiers: ModelSEED rxn00809
MetaNetX MNXR134252
